MPST (Homo sapiens): relations recorded in PathBank
Pathway Commons derived these pairs by rule from the database's reactions. Any PMIDs belong to those reactions, and may not test the pair.

MPST catalyses a step that precedes the step catalysed by GPT [PMID 1931970, 4828222, 11863375, 16107337]; GPT2 [PMID 4828222, 11863375, 16107337]; ME1; PC [PMID 3526995, 4826475, 9585002, 10229653, 10506943, 12437512 and 27 more]; PKLR [PMID 1296212, 3003500, 4762917, 4797019, 4822504, 4828222 and 4 more].